Organism: Mus musculus

Ligands in cell-cell communication lists:
Igf1 (Insulin-like growth factor 1): listed by Yuzwa 2016

Receptor: Igfbp7
Protein name: Insulin-like growth factor-binding protein 7